Transcription factor: TFEC (transcription factor EC)
Species: Homo sapiens
Database: CollecTRI
Content: signed transcription factor to target gene interactions collected from curated and text-mined resources

Activated targets (1):
- MYH9 (myosin heavy chain 9): SIGNOR; PMID 11467950

Targets with no sign in the literature, counted as activated by default (3):
- ACP5 (acid phosphatase 5, tartrate resistant): ExTRI; PMID 11818452
- CD40 (CD40 molecule): ExTRI; PMID 11818452
- HMOX1 (heme oxygenase 1): ExTRI, NTNU curated; PMID 9256061
